# NtrC regulon

Organism: Citrobacter koseri ATCC BAA-895
Source: RegPrecise 3
Regulator type: Transcription factor
Regulation mode: activator (repressor)
Size: 27 genes in 10 operons
Method: comparative genomics reconstruction; positions are relative to the first gene's start codon

Regulated operons:
Operon ntrB-ntrC
  Site: TGCACTAAATTGGTGCA at -40 (score 6)
  ntrB (CKO_03143): Nitrogen regulation protein NR(II) (EC 2.7.3.-)
  ntrC (CKO_03144): Nitrogen regulation protein NR(I), Fis family
Operon glnA
  Sites: TGCACCAACATGGTGCT at -202 (score 5.9); AGCACTATATTGGTGCA at -170 (score 5.4)
  glnA (CKO_03140): Glutamine synthetase type I (EC 6.3.1.2)
Operon CKO_01526-ddpX-ddpA-ddpB-ddpC-ddpD-ddpF
  Site: TGCACAAATGTTGATCA at -151 (score 3.5)
  CKO_01526: Predicted transcriptional regulator, RpiR family
  ddpX (CKO_01525): D-alanyl-D-alanine dipeptidase (EC 3.4.13.-)
  ddpA (CKO_01524): Dipeptide ABC transporter, substrate-binding component (TC 3.A.1.5.2)
  ddpB (CKO_01523): Dipeptide ABC transporter, transmembrane component 1 (TC 3.A.1.5.2)
  ddpC (CKO_01522): Dipeptide ABC transporter, transmembrane component 2 (TC 3.A.1.5.2)
  ddpD (CKO_01521): Dipeptide ABC transporter, transmembrane component 3 (TC 3.A.1.5.2)
  ddpF (CKO_01520): Dipeptide ABC transporter, ABC-binding component (TC 3.A.1.5.2)
Operon glnK-amtB
  Site: TGCACCGTTATAGTGCG at -147 (score 5.3)
  glnK (CKO_02708): nitrogen regulatory protein P-II
  amtB (CKO_02707): Ammonium transporter
Operon gltI-gltJ-gltK-gltL
  Sites: AGCACCCAAACAGTGCA at -169 (score 4.8); TGCCTCTAAACGGTGCG at -140 (score 4.2)
  gltI (CKO_02507): Glutamate-aspartate ABC transporter, substrate-binding component
  gltJ (CKO_02509): Glutamate-aspartate ABC transporter, transmembrane component 1
  gltK (CKO_02510): Glutamate-aspartate ABC transporter, transmembrane component 2
  gltL (CKO_02511): Glutamate-aspartate ABC transporter, ATP-binding component
Operon hisJ-hisQ-hisM-hisP
  Sites: TTAACCATCACGGTGCG at -212 (score 4.3); TGCACCATCATGGTGCG at -183 (score 5.8)
  hisJ (CKO_00478): Histidine ABC transporter, substrate-binding component
  hisQ (CKO_00479): Histidine ABC transporter, transmembrane component 1
  hisM (CKO_00480): Histidine ABC transporter, transmembrane component 2
  hisP (CKO_00481): Histidine ABC transporter, ATP-binding component
Operon glnH-glnP
  Sites: TGCACTAAATCAGTGCC at -172 (score 5.1); TGCCCCAAAACGGTGCA at -159 (score 5.6)
  glnH (CKO_02311): Glutamine ABC transporter, substrate-binding component
  glnP (CKO_02312): Glutamine ABC transporter, transmembrane component
Operon nac
  Site: TGCGCCATTCTGGTGCA at -206 (score 4.8)
  nac (CKO_00955): Nitrogen assimilation transcriptional regulator, LysR family
Operon potG-potH-potI
  Site: CGCACTTTTATGGTGCG at -53 (score 4.6)
  potG (CKO_02252): Putrescine ABC transporter, ATP-binding component
  potH (CKO_02251): Putrescine ABC transporter, transmembrane component 2
  potI (CKO_02250): Putrescine ABC transporter, transmembrane component 1
Operon ygjG
  Site: CGCACCGTTCTGGTGCG at -84 (score 4.6)
  ygjG (CKO_04486): Putrescine aminotransferase (EC 2.6.1.82)

Biological process: Nitrogen assimilation
Effector: Phosphorylated NtrB, signal histidine kinase
Regulator family: Fis
Regulator locus tag: CKO_03144
Regulog: NtrC - Enterobacteriales
